Relations of Homo sapiens SGF29 in Comparative Toxicogenomics Database, through Pathway Commons

SGF29 is affected by Aflatoxin B2 alpha [PMID 30157460]; Lactic Acid [PMID 30851411]; Selenium [PMID 19244175]; acrylamide [PMID 32763439]; alpha phellandrene [PMID 25075043]; benzo[a]pyrene [PMID 27901495, 30157460]; benzo[e]pyrene [PMID 30157460]; bisphenol A [PMID 31601247]; copper(II) sulfate [PMID 19549813]; coumestrol [PMID 19167446]; cyclosporin A [PMID 25562108]; methapyrilene [PMID 30157460]; methyl methanesulfonate [PMID 23649840]; temozolomide [PMID 31758290]; trichostatin A [PMID 28542535]; tunicamycin [PMID 29453283]; valproic acid [PMID 25979313].